Indirect effects of gut microbiota and its derivatives on microglia
The gut–brain axis in Alzheimer’s disease: how gut microbiota modulate microglial function. Huan Wang, et al. Front Aging. 2025 Nov 21;6(NA). PMC12678305, F2

Indirect effects of gut microbiota and its derivatives on microglia. Gut microbiota can influence microglial activation through three primary indirect routes. (1) Immune system pathway: gut microbiota and their derivatives (e.g., Pg) can disrupt the intestinal barrier, triggering peripheral immune responses and promoting the release of pro-inflammatory cytokines (e.g., IFN-γ), which, in turn, stimulate microglia. (2) Endocrine system pathway: metabolites produced by gut microbiota, such as neurotransmitters (e.g., 5-HT) and other derivatives (Lpo and Hpo), enter the systemic circulation. These molecules can cross the blood–brain barrier to directly stimulate or inhibit microglial activity. (3) Vagus nerve pathway: intestinal microbiota derivatives (e.g., GABA) can be transmitted to the brain through the vagus nerve, indirectly stimulating microglia. The subsequent activation of microglia can contribute to neuronal death, highlighting the critical role of the gut–brain axis in regulating neuroinflammation. This figure was created using AxGlyph. Pg, Porphyromonas gingivalis; IFN-γ, interferon-γ; 5-HT, 5-hydroxytryptamine; Lpo, Lactobacillus pentosus OMVs; Hpo, Helicobacter pylori OMVs; GABA, gamma-aminobutyric acid

Possible Homo sapiens genes, matched automatically to the figure's text: AOX1
